A drug

## Properties
Formula: C4H10O
Exact mass: 74.0732
Mol weight: 74.12

## Efficacy
Pharmaceutic aid (solvent)

Name of this drug: Butyl alcohol (NF)
KEGG drug D03200
Also called: 1-Butanol

## Comment
Same as: C06142

## Cross-references
CAS: 71-36-3
PubChem: 17397354
PDB-CCD: 1BO[PDBj]
LigandBox: D03200
NIKKAJI: J2.374D
